Organism: Xylella fastidiosa (strain M12)

Member: Elongation factor P, gene efp (Xfasm12_1633), UniProt B0U3W3
  Location: Cytoplasm
  Function: Involved in peptide bond synthesis. Alleviates ribosome stalling that occurs when 3 or more consecutive Pro residues or the sequence PPG is present in a protein, possibly by augmenting the peptidyl transferase activity of the ribosome. Modification of Lys-34 is required for alleviation.
  Evidence for the pathway: by sequence model
Member: Elongation factor protein EfpL, gene efpL (Xfasm12_1404), UniProt B0U399
  Location: Cytoplasm
  Function: Involved in peptide bond synthesis. Alleviates ribosome stalling at di-proline-containing sequences; in rare cases stalled nascent peptides lacking di-Pro can also be rescued.
  Evidence for the pathway: by sequence model

Pathway: polypeptide chain elongation (protein biosynthesis) in Xylella fastidiosa (strain M12).
